MNXR103673: RE2439

Reaction: 4 superoxide + 4 H(+) + 3 melatonin = 3 N-gamma-Acetyl-N-2-Formyl-5-Methoxykynurenamine + 2 H2O
Mass and charge balanced.
Compounds:
- superoxide (MNXM1107906; chebi:18421), O2, charge -1, SMILES [O][O-]
- H(+) (MNXM1; mnx:PROTON), H, charge 1, SMILES [H+]
- melatonin (MNXM726720; chebi:16796), C13H16N2O2, charge 0, SMILES COC1=CC2=C(C=C1)NC=C2CCNC(C)=O
- N-gamma-Acetyl-N-2-Formyl-5-Methoxykynurenamine (MNXM730865; chebi:194285), C13H16N2O4, charge 0, SMILES COC1=CC(C(=O)CCNC(C)=O)=C(NC=O)C=C1
- H2O (WATER; mnx:WATER), H2O, charge 0, SMILES [H]O[H]

The same reaction in each source database:
- BiGG RE2439C (RE2439): 2 H2O H2O + 3 Formyl-N-acetyl-5-methoxykynurenamine = 4 H+ + 4 Superoxide anion + 3 Melatn c
- VMH RE2439C: 4 h + 3 melatonin + 4 superoxide => 2 Water + 3 Formyl-N-acetyl-5-methoxykynurenamine
